# LDLR, low density lipoprotein receptor (Homo sapiens)

Lipid-related gene in the LIPID MAPS Proteome Database (LMP000047). Gene ID 3949. UniProt P01130.

Synonyms: FH; FHC; LDLCQ2
Map Location: 19p13.2
Summary: The low density lipoprotein receptor (LDLR) gene family consists of cell surface proteins involved in receptor-mediated endocytosis of specific ligands. Low density lipoprotein (LDL) is normally bound at the cell membrane and taken into the cell ending up in lysosomes where the protein is degraded and the cholesterol is made available for repression of microsomal enzyme 3-hydroxy-3-methylglutaryl coenzyme A (HMG CoA) reductase, the rate-limiting step in cholesterol synthesis. At the same time, a reciprocal stimulation of cholesterol ester synthesis takes place. Mutations in this gene cause the autosomal dominant disorder, familial hypercholesterolemia. Alternate splicing results in multiple transcript variants.[provided by RefSeq, Sep 2010]
Disease: Familial hypercholesterolemia (FH) [MIM
Function: Binds LDL, the major cholesterol-carrying lipoprotein of plasma, and transports it into cells by endocytosis. In order to be internalized, the receptor-ligand complexes must first cluster into clathrin-coated pits. In case of HIV-1 infection, functions as a receptor for extracellular Tat in neurons, mediating its internalization in uninfected cells.
Ptm: N- and O-glycosylated. {ECO
Ptm: Ubiquitinated by MYLIP leading to degradation.
Similarity: Belongs to the LDLR family.
Similarity: Contains 3 EGF-like domains. {ECO
Similarity: Contains 6 LDL-receptor class B repeats.
Similarity: Contains 7 LDL-receptor class A domains.
Subcellular Location: Cell membrane; Single-pass type I membrane protein. Endomembrane system; Single-pass type I membrane protein. Membrane, clathrin-coated pit; Single-pass type I membrane protein. Golgi apparatus. Early endosome. Late endosome. Cell surface. Lysosome. Note=Found distributed from the plasma membrane to intracellular compartments. Localizes to the Golgi apparatus, early and late endosomes/lysosomes and cell surface in the presence of PCSK9.
Subunit: Interacts with LDLRAP1, ARRB1, SNX17. Interacts (via NPXY motif) with DAB2 (via PID domain); the interaction is impaired by tyrosine phosphorylation of the NPXY motif. Interacts with the full length immature form of PCSK9 (via C-terminus). Interacts with HCV E1/E2 heterodimer. Interacts with HIV-1 Tat. {ECO
KEGG pathways: Ovarian steroidogenesis
GO function: calcium ion binding (IEA); glycoprotein binding (IPI); low-density lipoprotein particle binding (IEA); low-density lipoprotein receptor activity (IDA); very-low-density lipoprotein particle receptor activity (IDA)
GO process: cholesterol homeostasis (IMP); cholesterol import (ISS); cholesterol metabolic process (IEA); cholesterol transport (IMP); endocytosis (TAS); intestinal cholesterol absorption (IMP); lipid metabolic process (TAS); lipoprotein catabolic process (IEA); lipoprotein metabolic process (TAS); low-density lipoprotein particle clearance (IMP); phospholipid transport (ISS); phototransduction, visible light (TAS); positive regulation of triglyceride biosynthetic process (ISS); receptor-mediated endocytosis (TAS); regulation of cholesterol homeostasis (IEA); regulation of phosphatidylcholine catabolic process (ISS); retinoid metabolic process (TAS); small molecule metabolic process (TAS); viral process (IEA)
GO component: cell surface (IDA); clathrin-coated endocytic vesicle membrane (TAS); coated pit (IDA); early endosome (IDA); endosome membrane (TAS); external side of plasma membrane (IDA); Golgi apparatus (IDA); integral component of plasma membrane (TAS); late endosome (IDA); low-density lipoprotein particle (IEA); lysosome (IDA); membrane (IDA); plasma membrane (TAS); receptor complex (IDA)
Domains: Complement Clr-like EGF domain; EGF-like calcium-binding domain; EGF-like calcium-binding, conserved site; EGF-like, conserved site; EGF-type aspartate/asparagine hydroxylation site; Epidermal growth factor-like domain; Insulin-like growth factor binding protein, N-terminal; LDLR class B repeat; Low-density lipoprotein (LDL) receptor class A repeat; Low-density lipoprotein (LDL) receptor class A, conserved site; Six-bladed beta-propeller, TolB-like